References for The Rhabdoviridae Putative Viroporin, U5 (RV-U5) Family (TC 1.A.100)
============================================================

Gubala, A.J., D.F. Proll, R.T. Barnard, C.J. Cowled, S.G. Crameri, A.D. Hyatt, and D.B. Boyle. (2008). Genomic characterisation of Wongabel virus reveals novel genes within the Rhabdoviridae. Virology 376: 13-23.
Wang, K., S. Xie, and B. Sun. (2011). Viral proteins function as ion channels. Biochim. Biophys. Acta. 1808: 510-515.